Role of RGS proteins in selected GPCR signaling in bone
Role of Regulators of G Protein Signaling Proteins in Bone Physiology and Pathophysiology. Joel Jules, et al. Prog Mol Biol Transl Sci. ;133:47-75. PMC4817727, F4

Role of RGS proteins in selected GPCR signaling in bone. In osteoblasts, PTH1R activation upon binding of PTH or PTHrP triggers the activation of the Gαs–AC–cAMP signaling pathway which ultimately promotes osteoblast differentiation. Activation of PTH1R can induce the expression of many RGS proteins, including RGS2 and RGS5. RGS2 can target the cAMP signaling to regulate PTH1R signaling, and RGS5 is likely to regulate osteoblast differentiation by controlling PTH levels. In osteoclasts, activation of GPCRs, such as CasR and OGR1, can activate Gαq or Gαi/o to activate the PLC–Ca2+signaling pathway for NFATc1 activation or Gαs to activate the Ac–cAMP pathway to promote osteoblast differentiation and function. RGS10, RGS12, and RGS18 can regulate osteoclast differentiation.

Automatic matches of the figure's words to Homo sapiens gene names (unchecked): CASR, PTH1R, RGS2, NFATC1, RGS18, RGS12, RGS10, RGS5
